Aromatic hydrocarbon in conjunction with CYP1B1 signalling pathway
CYP1B1 gene: Implications in glaucoma and cancer. Arwa Alsubait, et al. J Cancer. 2020;11(16):4652-4661. PMC7330686, Figure 3

Aromatic hydrocarbon in conjunction with CYP1B1 signalling pathway. A, Oestrogen binds with the oestrogen receptor alpha (ERa) to form an oestrogen-oestrogen receptor alpha complex (E-ERa), which induces an aromatic hydrocarbon receptor (AhR) gene. The AhR protein attaches to heat shock protein-90 (hsp90), XAP2 and P23 to form an AhR complex, then transport into the cell membrane. Also, AhR binds with a polycyclic aromatic hydrocarbon (PAH) ligand to form an AhR complex/PAH complex. The AhR complex dissociates to form a heterodimer, AhR-ligand/ARNT. The heterodimer with oestrogen promotes the CYP1B1 gene. The CYP1B1 enzyme is involved in oestrogen metabolism by converting oestrogen into 4-hydroxyestradiol, which depends on NADPH. The figure created by Biorender software. B, CYP1B1 gene involved in carcinogenesis pathway using Aromatic hydrocarbons leading to different types of cancers. The figure obtained from KEGG pathways database.

Automatic matches of the figure's words to Homo sapiens gene names (unchecked): PAH, AHR, ARNT, CYP1B1
